Organism: Escherichia coli str. K-12 substr. MG1655
Source: Abasy Atlas

Activated targets (9):
- asr (b1597), acid shock protein: strong evidence
- bluF (b1163), blue light-responsive regulator of BluR: strong evidence
- rsd (b3995), regulator of σ70 (σD), stationary phase protein: strong evidence
- rmf (b0953), ribosome modulation factor: strong evidence
- ydeI (b1536), stress response protein: strong evidence
- csgG (b1037), curli secretion channel: strong evidence
- csgF (b1038), curli assembly component: strong evidence
- csgE (b1039), curli transport specificity factor: strong evidence
- csgD (b1040), CsgD DNA-binding transcriptional dual regulator: strong evidence

Repressed targets (2):
- yagK (b0277), CP4-6 prophage; conserved protein: strong evidence
- sulA (b0958), SOS cell division inhibitor: strong evidence

Regulon: rcdA regulon
Regulator gene: b0846, DNA binding transcriptional dual regulator RcdA
